Ketone body metabolism

Organism: Homo sapiens
Source: Reactome R-HSA-74182; GO: obsolete ketone body metabolic process (GO:1902224)

Acetoacetate, beta-hydroxybutyrate, and acetone collectively are called ketone bodies. The first two are synthesized from acetyl-CoA, in the mitochondria of liver cells; acetone is formed by spontaneous decarboxylation of acetoacetate. Ketone body synthesis in liver is effectively irreversible because the enzyme that catalyzes the conversion of acetoacetate to acetoacetyl-CoA is not present in liver cells.
Ketone bodies, unlike fatty acids and triglycerides, are water-soluble. They are exported from the liver, and are taken up by other tissues, notably brain and skeletal and cardiac muscle. There, they are broken down to acetyl-CoA which is oxidized via the TCA cycle to yield energy. In a normal person, this pathway of ketone body synthesis and utilization is most active during extended periods of fasting. Under these conditions, mobilization and breakdown of stored fatty acids generates abundant acetyl-CoA acetyl-CoA in liver cells for synthesis of ketone bodies, and their utilization in other tissues minimizes the demand of these tissues for glucose (Sass 2011).
References, PMID: 21479626

Parent pathway: Metabolism of lipids
Sub-pathways:
- Synthesis of Ketone Bodies
- Ketone body catabolism

Genes (sub-pathways included) (10): AACS, ACAT1, ACSS3, BDH1, BDH2, HMGCL, HMGCLL1, HMGCS2, OXCT1, OXCT2